Organism: Enterococcus faecalis (strain ATCC 700802 / V583)

Member: tRNA (guanine-N(7)-)-methyltransferase, gene trmB (EF_0691), UniProt P59719, EC 2.1.1.33
  guanosine(46) in tRNA + S-adenosyl-L-methionine = N(7)-methylguanosine(46) in tRNA + S-adenosyl-L-homocysteine [RHEA:42708]
  Function: Catalyzes the formation of N(7)-methylguanine at position 46 (m7G46) in tRNA.
  Evidence for the pathway: by sequence model

Pathway: N(7)-methylguanine-tRNA biosynthesis (trna modification) in Enterococcus faecalis (strain ATCC 700802 / V583).
